pax5 (ZFIN:ZDB-GENE-001030-2)
Organism: Danio rerio
Type: Gene Ontology causal activity model

Annotated activities:
- pax5 acts causally upstream of or within vestibular reflex [mutant phenotype: PMID 17013878]
- pax5 acts causally upstream of or within vestibular receptor cell development [mutant phenotype: PMID 17013878]